Caption: (A) Comparison of the down-regulated (green) and up-regulated (pink) pathways between metacyclic trypomastigotes and cell derived trypomastigotes. Comparison of the down-regulated (blue) and up-regulated (orange) pathways between metacyclic trypomastigotes and epimastigotes. Comparison of the down-regulated (yellow) and up-regulated (red) pathways between metacyclic trypomastigotes and amastigotes. (B) Table of down- and up-regulated genes between metacyclic trypomastigotes and amastigotes, cell derived trypomastigotes, epimastigotes. The pathway annotation pipeline using KAAS for KEGG pathway assignments was used to reconstruct the pathways and was modified to include down-regulated and up-regulated genes (Kanehisa & Goto, 2000).
Paper: Transcriptomic changes across the life cycle of Trypanosoma cruzi II. Lissa Cruz-Saavedra, et al. PeerJ. 2020;8:e8947. PMC7231504, F7
Pathway figure: Transcriptomic changes across the life cycle of Trypanosoma cruzi II
